Oxidative phosphorylation in Pseudomonas aeruginosa UCBPP-PA14
Subsystem of Pseudomonas aeruginosa PA14 (BioModels MODEL2205090001), a genome-scale metabolic model of Pseudomonas aeruginosa UCBPP-PA14. It holds 5 reactions and 11 genes.
The model assigns no subsystems; reactions are grouped by the KEGG pathway of their KEGG reaction, so a group may be only a fragment of its pathway.

- NADH + H+ + Ubiquinone-9 → NAD+ + Ubiquinol-9 in the cytosol. rJB00263 (EC 1.6.5.3, 1.6.5.8, 1.6.5.9, 1.6.99.3), encoded by PA14_58870 or PA14_65760.
- H+ + NADPH + Ubiquinone-9 → NADP+ + Ubiquinol-9 in the cytosol. rJB00265 (EC 1.6.5.5, 1.6.5.2), encoded by PA14_29460 or PA14_00250 or PA14_65760.
- Glycerol 3-phosphate + Ubiquinone-9 → Dihydroxyacetone phosphate + Ubiquinol-9 in the cytosol. rJB00260 (EC 1.1.5.3), encoded by PA14_24950 or PA14_17930 or PA14_45170.
- 2 Ferricytochrome c [cytosol] + 2 H+ [cytosol] + Ubiquinol-9 [cytosol] ⇌ 2 Ferrocytochrome c [cytosol] + 2 H+ [periplasm] + Ubiquinone-9 [cytosol]. rJB00271 (EC 1.10.2.2), encoded by PA14_57570 and PA14_57560 and PA14_57540.
- 2 Ferrocytochrome c [cytosol] + Hydrogen peroxide [periplasm] → 2 Ferricytochrome c [cytosol] + 2 H2O [periplasm]. Cytochrome c peroxidase (EC 1.11.1.5), encoded by PA14_60700.